EC 5.6.2.2: DNA topoisomerase (ATP-hydrolyzing)

Other names: DNA gyrase; DNA topoisomerase II; type II DNA topoisomerase
Class: Isomerases (EC 5.-.-.-) > Isomerases altering macromolecular conformation (EC 5.6.-.-) > Enzymes altering nucleic acid conformation (EC 5.6.2.-)
Reaction catalysed:
- ATP-dependent breakage, passage and rejoining of double-stranded DNA
Comments:
- The enzyme can introduce negative superhelical turns into double-stranded circular DNA.
- One unit has nicking-closing activity, and another catalyzes super-twisting and hydrolysis of ATP (cf. EC 5.6.2.2).
- Formerly EC 5.99.1.3.
Cofactors recorded on its proteins: Mg(2+) (200), Mn(2+) (164), Ca(2+) (157), K(+) (1), Na(+) (1)

Swiss-Prot proteins (373 in 199 organisms):
- Acanthamoeba polyphaga mimivirus (APMV): TOP2 (Q5UQE6)
- Acinetobacter baumannii: gyrB (Q43907)
- Acinetobacter bereziniae (Acinetobacter genomosp. 10): gyrB (Q44273)
- Acinetobacter calcoaceticus: gyrB (Q43947)
- Acinetobacter genomosp. 6: gyrB (Q44271)
- Acinetobacter guillouiae (Acinetobacter genomosp. 11): gyrB (Q44274)
- Acinetobacter haemolyticus: gyrB (Q44065)
- Acinetobacter johnsonii: gyrB (Q44081)
- Acinetobacter junii: gyrB (Q44080)
- Acinetobacter lwoffii: gyrB (Q44088), gyrB (Q44272)
- Acinetobacter pittii (Acinetobacter genomosp. 3): gyrB (Q44270)
- Acinetobacter sp. (strain ATCC 33308 / BD413 ErpE27): gyrB (Q44278)
- Acinetobacter sp. (strain SEIP 12.81): gyrB (Q44275)
- Acinetobacter sp. (strain T4): gyrB (Q44276)
- Acinetobacter venetianus (strain ATCC 31012 / DSM 23050 / BCRC 14357 / CCUG 45561 / CIP 110063 / KCTC 2702 / LMG 19082 / RAG-1): gyrB (Q44277)
- Aeromonas salmonicida: gyrA (P48369)
- Aeropyrum pernix (strain ATCC 700893 / DSM 11879 / JCM 9820 / NBRC 100138 / K1): top6A (Q9YE67), top6B (Q9YE64)
- African swine fever virus (isolate Pig/Kenya/KEN-50/1950) (ASFV): Ken-124 (P0C9C2)
- African swine fever virus (isolate Tick/Malawi/Lil 20-1/1983) (ASFV): Mal-120 (P34203)
- African swine fever virus (isolate Tick/South Africa/Pretoriuskop Pr4/1996) (ASFV): Pret-124 (P0C9C0)
- African swine fever virus (isolate Warthog/Namibia/Wart80/1980) (ASFV): War-122 (P0C9C1)
- African swine fever virus (strain Badajoz 1971 Vero-adapted) (Ba71V) (ASFV): TOP (Q00942)
- Aminobacterium colombiense (strain DSM 12261 / ALA-1): gyrA (D5ECW5)
- Aquifex aeolicus (strain VF5): gyrA (O67108), gyrB (O67137)
- Arabidopsis thaliana (Mouse-ear cress): GYRA (Q9CAF6), GYRBM (Q94BZ7), GYRBC (Q9SS38), SPO11-1 (Q9M4A2), SPO11-2 (Q9M4A1), TOP2 (P30182), TOP6A (Q9LZ03), TOP6B (Q9C5V6)
- Archaeoglobus fulgidus (strain ATCC 49558 / DSM 4304 / JCM 9628 / NBRC 100126 / VC-16): gyrB (O29720), top6A (O29322), top6B (O29605)
- Bacillus anthracis: gyrB (Q9X3Y6)
- Bacillus cereus: gyrB (Q9X3Y3)
- Bacillus mycoides: gyrB (Q9X3Y5)
- Bacillus subtilis (strain 168): gyrA (P05653), gyrB (P05652), parC (Q45066), parE (Q59192)
- Bartonella bacilliformis (strain ATCC 35685 / KC583 / Herrer 020/F12,63): parE (P94281)
- Bombyx mori (Silk moth): TOP2 (O16140)
- Borrelia hermsii: gyrB (Q9ZFK1)
- Borrelia hermsii (strain HS1 / DAH): gyrA (B2S0D7)
- Borreliella burgdorferi (strain ATCC 35210 / DSM 4680 / CIP 102532 / B31) (Borrelia burgdorferi): gyrA (O51396), gyrB (P33769), parC (O51066), parE (Q59189)
- Brachyspira hyodysenteriae (strain ATCC 49526 / WA1): gyrA (C0R046)
- Buchnera aphidicola subsp. Acyrthosiphon pisum (strain APS) (Acyrthosiphon pisum symbiotic bacterium): gyrA (P57277), gyrB (P57126)
- Buchnera aphidicola subsp. Baizongia pistaciae (strain Bp): gyrA (Q89AS3), gyrB (Q89B37)
- Buchnera aphidicola subsp. Schizaphis graminum (strain Sg): gyrA (Q8K9W2), gyrB (P29435)
- Caenorhabditis elegans: spo-11 (Q22236), R05D3.12 (P34534), top-2 (Q23670)
- Campylobacter fetus: gyrA (P47235)
- Campylobacter jejuni subsp. jejuni serotype O:2 (strain ATCC 700819 / NCTC 11168): gyrA (Q03470), gyrB (O87667)
- Candida albicans (Yeast): TOP2 (P87078)
- Candida glabrata (strain ATCC 2001 / BCRC 20586 / JCM 3761 / NBRC 0622 / NRRL Y-65 / CBS 138) (Yeast) (Nakaseomyces glabratus): TOP2 (O93794)
- Caulobacter vibrioides (strain ATCC 19089 / CIP 103742 / CB 15) (Caulobacter crescentus): gyrB (P0CAX1), parC (O54478), parE (O54479)
- Caulobacter vibrioides (strain NA1000 / CB15N) (Caulobacter crescentus): gyrB (B8GXQ0)
- Chitinophaga japonensis (Flexibacter japonensis): gyrB (Q9FAX2)
- Chlamydia muridarum (strain MoPn / Nigg): gyrA (Q9PKK4), gyrB (Q9PKK3)
- Chlamydia pneumoniae (Chlamydophila pneumoniae): gyrA (Q9Z8R4), gyrB (Q9Z8R3)
- Chlamydia trachomatis serovar D (strain ATCC VR-885 / DSM 19411 / UW-3/Cx): gyrA (O84192), gyrB (O84193)
- Clostridium acetobutylicum (strain ATCC 824 / DSM 792 / JCM 1419 / IAM 19013 / LMG 5710 / NBRC 13948 / NRRL B-527 / VKM B-1787 / 2291 / W): gyrA (P94605), gyrB (P94604)
- Cricetulus griseus (Chinese hamster) (Cricetulus barabensis griseus): TOP2A (P41515)
- Cricetulus longicaudatus (Long-tailed dwarf hamster): TOP2B (Q64399)
- Crithidia fasciculata: TOP2 (P27570)
- Cronobacter sakazakii (Enterobacter sakazakii): parC (O68891)
- Cytophaga aurantiaca: gyrB (Q9LCK0)
- Cytophaga hutchinsonii: gyrB (Q9LCK1)
- Dehalogenimonas lykanthroporepellens (strain ATCC BAA-1523 / JCM 15061 / BL-DC-9): gyrA (D8K235)
- Deinococcus deserti (strain DSM 17065 / CIP 109153 / LMG 22923 / VCD115): gyrA (C1CVF4)
- Dictyostelium discoideum (Social amoeba): top2mt (P90520), top2 (Q55BP5)
- Drosophila melanogaster (Fruit fly): mei-W68 (Q7KPA5), Top2 (P15348)
- Eisenibacter elegans (Flexibacter elegans): gyrB (Q9FAX1)
- Encephalitozoon cuniculi (strain GB-M1) (Microsporidian parasite): SPO11 (Q8SVS9)
- Enterobacteria phage T4 (Bacteriophage T4): 52 (P07065), 39 (P09176), 60 (P23992)
- Enterococcus faecalis (strain ATCC 700802 / V583): gyrB (Q839Z1), parE (H7C794)
- Escherichia coli (strain K12): gyrA (P0AES4), gyrB (P0AES6), parC (P0AFI2), parE (P20083)
- Escherichia coli O157:H7: gyrB (P0AES7), parC (P0AFI3)
- Fibrobacter succinogenes (strain ATCC 19169 / S85): gyrA (P35810)
- Francisella tularensis subsp. holarctica (strain LVS): parE (A0A0J9WZF0)
- Gallus gallus (Chicken): TOP2A (O42130), TOP2B (O42131)
- Granulibacter bethesdensis (strain ATCC BAA-1260 / CGDNIH1): gyrA (Q0BST5)
- Haemophilus influenzae (strain ATCC 51907 / DSM 11121 / KW20 / Rd): gyrA (P43700), gyrB (P43701), parC (P43702), parE (P43703)
- Halalkalibacterium halodurans (strain ATCC BAA-125 / DSM 18197 / FERM 7344 / JCM 9153 / C-125) (Bacillus halodurans): gyrA (O50628), gyrB (O50627)
- Haloarcula marismortui (strain ATCC 43049 / DSM 3752 / JCM 8966 / VKM B-1809) (Halobacterium marismortui): top6A (Q5V4R4), top6B (Q5V4R5)
- Halobacterium salinarum (strain ATCC 29341 / DSM 671 / R1): top6A (B0R4D2), top6B (B0R4D3)
- Halobacterium salinarum (strain ATCC 700922 / JCM 11081 / NRC-1) (Halobacterium halobium): top6A (Q9HR32), top6B (Q9HR31)
- Haloferax lucentense (strain DSM 14919 / JCM 9276 / NCIMB 13854 / Aa 2.2) (Haloferax alicantei): gyrA (P21557), gyrB (P21558)
- Haloferax volcanii (strain ATCC 29605 / DSM 3757 / JCM 8879 / NBRC 14742 / NCIMB 2012 / VKM B-1768 / DS2) (Halobacterium volcanii): gyrB (D4GZ01)
- Haloquadratum walsbyi (strain DSM 16790 / HBSQ001): gyrA (Q18GY3)
- Helicobacter pylori (strain ATCC 700392 / 26695) (Campylobacter pylori): gyrA (P48370), gyrB (P55992)
- Helicobacter pylori (strain J99 / ATCC 700824) (Campylobacter pylori J99): gyrA (Q9ZLD9), gyrB (Q9ZLX3)
- Homo sapiens (Human): SPO11 (Q9Y5K1), TOP2A (P11388), TOP2B (Q02880)
- Hyperthermus butylicus (strain DSM 5456 / JCM 9403 / PLM1-5): top6A (A2BLE8)
- Invertebrate iridescent virus 3 (IIV-3) (Mosquito iridescent virus): IIV3-086L (Q196X4)
- Invertebrate iridescent virus 6 (IIV-6) (Chilo iridescent virus): TOP2 (Q9QSK1)
- Klebsiella oxytoca: gyrA (P14829)
- Kosmotoga olearia (strain ATCC BAA-1733 / DSM 21960 / TBF 19.5.1): gyrA (C5CHA8)
- Lawsonia intracellularis (strain PHE/MN1-00): gyrA (Q1MQ89)
- Leishmania chagasi: TOP2 (O61078)
- Leptospira biflexa serovar Patoc (strain Patoc 1 / Ames): gyrA (B0S912)
- Metallosphaera sedula (strain ATCC 51363 / DSM 5348 / JCM 9185 / NBRC 15509 / TH2): top6B (A4YHK7)
- Metamycoplasma arthritidis (Mycoplasma arthritidis): gyrB (Q9ZAQ6)
- Metamycoplasma arthritidis (strain 158L3-1) (Mycoplasma arthritidis): gyrA (B3PN30)
- Metamycoplasma hominis (strain ATCC 23114 / DSM 25592 / NBRC 14850 / NCTC 10111 / PG21) (Mycoplasma hominis): gyrB (P43053)
- Methanocaldococcus jannaschii (strain ATCC 43067 / DSM 2661 / JAL-1 / JCM 10045 / NBRC 100440) (Methanococcus jannaschii): top6A (Q57815), top6B (Q58434)
- Methanococcoides burtonii (strain DSM 6242 / NBRC 107633 / OCM 468 / ACE-M): top6B (Q12WQ0)
- Methanosarcina acetivorans (strain ATCC 35395 / DSM 2834 / JCM 12185 / C2A): top6A (Q8TQF8), top6B (Q8TQF7)
- Methanosarcina barkeri (strain Fusaro / DSM 804): top6A (Q468I6), top6B (Q468I5)
- Methanosarcina mazei (strain ATCC BAA-159 / DSM 3647 / Goe1 / Go1 / JCM 11833 / OCM 88) (Methanosarcina frisia): top6A (Q8PUB7), top6B (Q8PUB8)
- Methanothermobacter thermautotrophicus (strain ATCC 29096 / DSM 1053 / JCM 10044 / NBRC 100330 / Delta H) (Methanobacterium thermoautotrophicum): top6A (O27089), top6B (O27088)
- Meyerozyma guilliermondii (strain ATCC 6260 / CBS 566 / DSM 6381 / JCM 1539 / NBRC 10279 / NRRL Y-324) (Yeast) (Candida guilliermondii): TOP2 (Q01879)
- Micrococcus luteus (strain ATCC 4698 / DSM 20030 / JCM 1464 / CCM 169 / CCUG 5858 / IAM 1056 / NBRC 3333 / NCIMB 9278 / NCTC 2665 / VKM Ac-2230) (Micrococcus lysodeikticus): gyrA (C5C7X9), gyrB (C5C7X8)
- Mus musculus (Mouse): Spo11 (Q9WTK8), Top2a (Q01320), Top2b (Q64511)
- Mycobacterium bovis (strain BCG / Pasteur 1173P2): gyrA1 (A0A0G2Q9F8), gyrB1 (A0A0G2Q9D6)
- Mycobacterium gordonae: gyrA (Q49467)
- Mycobacterium kansasii: gyrA (Q49608)
- Mycobacterium leprae (strain TN): gyrA (Q57532), gyrB (Q59533)
- Mycobacterium malmoense: gyrA (O33149)
- Mycobacterium tuberculosis (strain ATCC 25177 / H37Ra): gyrB (A5TY73)
- Mycobacterium tuberculosis (strain ATCC 25618 / H37Rv): gyrA (P9WG47), gyrB (P9WG45)
- Mycobacterium tuberculosis (strain CDC 1551 / Oshkosh): gyrA (P9WG46), gyrB (P9WG44)
- Mycobacterium xenopi: gyrA (P72065)
- Mycolicibacterium flavescens (Mycobacterium flavescens): gyrA (Q49166)
- Mycolicibacterium paratuberculosis (strain ATCC BAA-968 / K-10) (Mycobacterium paratuberculosis): gyrB (Q9L7L3)
- Mycolicibacterium smegmatis (Mycobacterium smegmatis): gyrA (Q59556), gyrB (P0C559)
- Mycolicibacterium smegmatis (strain ATCC 700084 / mc(2)155) (Mycobacterium smegmatis): gyrA (P48354), gyrB (A0QNE0), topoM (A0QPN1), topoN (A0QPN2)
- Mycoplasma capricolum subsp. capricolum (strain California kid / ATCC 27343 / NCTC 10154): parE (P50028)
- Mycoplasmoides gallisepticum (strain R(low / passage 15 / clone 2)) (Mycoplasma gallisepticum): gyrA (P47719), gyrB (P47720), parE (Q59526)
- Mycoplasmoides genitalium (strain ATCC 33530 / DSM 19775 / NCTC 10195 / G37) (Mycoplasma genitalium): gyrA (P47250), gyrB (P47249), parC (P47446), parE (P47445)
- Mycoplasmoides pneumoniae (strain ATCC 29342 / M129 / Subtype 1) (Mycoplasma pneumoniae): gyrA (P22446), gyrB (P22447), parC (P75352), parE (P78016)
- Myxococcus xanthus: gyrB (O33367)
- Natronomonas pharaonis (strain ATCC 35678 / DSM 2160 / CIP 103997 / JCM 8858 / NBRC 14720 / NCIMB 2260 / Gabara) (Halobacterium pharaonis): top6A (Q3IPW7), top6B (Q3IPW6)
- Neisseria gonorrhoeae: gyrA (P48371), gyrB (P22118), parC (P48374)
- Neisseria gonorrhoeae (strain ATCC 700825 / FA 1090): gyrB (Q5F5Z6)
- Nicotiana benthamiana: GYRA (Q5YLB5), GYRB (Q5YLB4)
- Nocardioides sp. (strain ATCC BAA-499 / JS614): gyrA (A1SCM2)
- Oryza sativa subsp. indica (Rice): SPO11-1 (Q5ZPV8), SPO11-2 (Q5ZPI9), TOP6A3 (A2XFC1), TOP6B (B8BDQ4)
- Oryza sativa subsp. japonica (Rice): GYRA (Q7XZF7), GYRB (Q5NBJ3), SPO11-1 (Q7Y021), SPO11-2 (Q6ZD95), SPO11-4 (Q2QM00), SPO11-3 (Q0DSV9), TOP6B (Q6H442)
- Pectobacterium carotovorum (Erwinia carotovora): gyrA (P41513)
- Penicillium chrysogenum (Penicillium notatum): TOP2 (Q9Y8G8)
- Pisum sativum (Garden pea) (Lathyrus oleraceus): TOP2 (O24308)
- Plasmodium falciparum (isolate K1 / Thailand): TOP2 (P41001)
- Proteus mirabilis: gyrB (P22840)
- Pseudomonas aeruginosa (strain ATCC 15692 / DSM 22644 / CIP 104116 / JCM 14847 / LMG 12228 / 1C / PRS 101 / PAO1): gyrA (P48372), gyrB (Q9I7C2), parC (Q9HUK1), parE (Q9HUJ8)
- Pseudomonas putida (Arthrobacter siderocapsulatus): gyrB (P13364)
- Pyrobaculum aerophilum (strain ATCC 51768 / DSM 7523 / JCM 9630 / CIP 104966 / NBRC 100827 / IM2): top6B (Q8ZVM0)
- Pyrococcus abyssi (strain GE5 / Orsay): top6A (Q9V134), top6B (Q9V135)
- Pyrococcus furiosus (strain ATCC 43587 / DSM 3638 / JCM 8422 / Vc1): top6A (Q8U0K9), top6B (Q8U0K8)
- Pyrococcus horikoshii (strain ATCC 700860 / DSM 12428 / JCM 9974 / NBRC 100139 / OT-3): top6A (O59209), top6B (O74020)
- Rattus norvegicus (Rat): Top2a (P41516)
- Rhizobium meliloti (strain 1021) (Ensifer meliloti) (Sinorhizobium meliloti): parC (Q59749)
- Rhodobacter capsulatus (Rhodopseudomonas capsulata): gyrB (P31860)
- Rickettsia bellii (strain RML369-C): gyrA (Q1RID9), gyrB (Q1RHT8), parC (Q1RGX8), parE (Q1RK03)
- Rickettsia conorii (strain ATCC VR-613 / Malish 7): gyrA (Q92IZ6), gyrB (Q92H87), parC (Q92JH0), parE (Q92IW1)
- Rickettsia felis (strain ATCC VR-1525 / URRWXCal2) (Rickettsia azadi): gyrA (Q4UKM1), gyrB (Q4UKX5), parC (Q4UNA0), parE (Q4UKT4)
- Rickettsia prowazekii (strain Madrid E): gyrA (P41080), gyrB (Q9ZCX2), parC (Q9ZE79), parE (Q9ZDU7)
- Rickettsia typhi (strain ATCC VR-144 / Wilmington): gyrA (Q68XG2), gyrB (Q68WF6), parC (Q68XU1), parE (Q68XE1)
- Saccharolobus islandicus (strain L.S.2.15 / Lassen #1) (Sulfolobus islandicus): top6B (C3MPN7)
- Saccharolobus islandicus (strain M.14.25 / Kamchatka #1) (Sulfolobus islandicus): top6B (C3MYN1)
- Saccharolobus islandicus (strain M.16.27) (Sulfolobus islandicus): top6B (C3N5B3)
- Saccharolobus islandicus (strain M.16.4 / Kamchatka #3) (Sulfolobus islandicus): top6B (C4KGX9)
- Saccharolobus islandicus (strain Y.G.57.14 / Yellowstone #1) (Sulfolobus islandicus): top6B (C3NDW7)
- Saccharolobus islandicus (strain Y.N.15.51 / Yellowstone #2) (Sulfolobus islandicus): top6B (C3NHT6)
- Saccharolobus shibatae (strain ATCC 51178 / DSM 5389 / JCM 8931 / NBRC 15437 / B12) (Sulfolobus shibatae): top6A (O05208), top6B (O05207)
- Saccharolobus solfataricus (strain ATCC 35092 / DSM 1617 / JCM 11322 / P2) (Sulfolobus solfataricus): top6B (Q97ZF0)
- Saccharomyces cerevisiae (strain ATCC 204508 / S288c) (Baker's yeast): SPO11 (P23179), TOP2 (P06786)
- Salmonella typhi: gyrB (P0A2I4), parE (P0A2I6)
- Salmonella typhimurium (strain LT2 / SGSC1412 / ATCC 700720): gyrA (P37411), gyrB (P0A2I3), parC (P26973), parE (P0A2I5)
- Schizosaccharomyces pombe (strain 972 / ATCC 24843) (Fission yeast): rec12 (P40384), top2 (P08096)
- Shigella flexneri: gyrA (P0AES5), gyrB (P0AES8), parC (P0AFI4)
- Spiroplasma citri: gyrA (P34030), gyrB (P34031)
- Staphylococcus aureus: gyrA (P20831), gyrB (P0A0K8), parC (P0C1U9), parE (P0C1S7)
- Staphylococcus aureus (strain COL): gyrA (Q5HJZ0), gyrB (Q5HJZ1), parC (Q5HG64), parE (Q5HG65)
- Staphylococcus aureus (strain MRSA252): gyrA (Q6GKT9), gyrB (Q6GKU0), parC (Q6GH50), parE (Q6GH51)
- Staphylococcus aureus (strain MSSA476): gyrA (Q6GD84), gyrB (Q6GD85), parC (Q6G9K4), parE (Q6G9K5)
- Staphylococcus aureus (strain MW2): gyrA (Q8NKW8), gyrB (P0A0K7), parC (Q8NWU8), parE (P0A0K9)
- Staphylococcus aureus (strain Mu50 / ATCC 700699): gyrA (Q932M0), gyrB (P66936), parC (Q931S2), parE (P66938)
- Staphylococcus aureus (strain N315): gyrA (Q99XG5), gyrB (P66937), parC (Q93KF4), parE (P66939)
- Staphylococcus aureus (strain NCTC 8325 / PS 47): gyrA (Q2G2Q0), parC (Q2FYS4), parE (Q2FYS5)
- Staphylococcus aureus (strain USA300): gyrA (Q2FKQ0), gyrB (Q2FKQ1)
- Staphylococcus epidermidis: gyrA (P0C0Q9)
- Staphylococcus epidermidis (strain ATCC 12228 / FDA PCI 1200): gyrA (P0C0R0), gyrB (Q8CQK4), parC (Q8CSN8), parE (Q8CSN9)
- Staphylococcus epidermidis (strain ATCC 35984 / DSM 28319 / BCRC 17069 / CCUG 31568 / BM 3577 / RP62A): gyrA (Q5HK04), gyrB (Q5HK03), parC (Q5HPI5), parE (Q5HPI6)
- Streptococcus pneumoniae (strain ATCC BAA-255 / R6): gyrA (Q8DPM2), gyrB (P0A4M0)
- Streptococcus pneumoniae serotype 4 (strain ATCC BAA-334 / TIGR4): gyrA (P72524), gyrB (P0A4L9), parC (P72525), parE (Q59961)
- Streptococcus pyogenes serotype M1: gyrA (Q9L7Q5), gyrB (Q9A0L0), parC (Q9L7Q4)
- Streptococcus pyogenes serotype M18 (strain MGAS8232): gyrA (Q8P116), gyrB (Q8P1M4), parC (Q8P1B3)
- Streptococcus pyogenes serotype M3 (strain ATCC BAA-595 / MGAS315): gyrA (P0DG02), gyrB (P0DG04), parC (P0DG06)
- Streptococcus pyogenes serotype M3 (strain SSI-1): gyrA (P0DG03), gyrB (P0DG05), parC (P0DG07)
- Streptococcus pyogenes serotype M6 (strain ATCC BAA-946 / MGAS10394): gyrA (Q5XC58), gyrB (Q5XD05), parC (Q5XCJ9)
- Streptomyces coelicolor (strain ATCC BAA-471 / A3(2) / M145): gyrA (P35885), gyrB (P35886)
- Streptomyces niveus (Streptomyces spheroides): gyrA (P50071), gyrBR (P50074), gyrBS (P50075)
- Sulfurisphaera tokodaii (strain DSM 16993 / JCM 10545 / NBRC 100140 / 7) (Sulfolobus tokodaii): top6A (Q971T1), top6B (Q971T2)
- Sus scrofa (Pig): TOP2A (O46374)
- Synechocystis sp. (strain ATCC 27184 / PCC 6803 / Kazusa): gyrA (Q55738), gyrB (P77966), parC (P73077)
- Thermococcus gammatolerans (strain DSM 15229 / JCM 11827 / EJ3): top6B (C5A6R5)
- Thermococcus kodakarensis (strain ATCC BAA-918 / JCM 12380 / KOD1) (Pyrococcus kodakaraensis (strain KOD1)): top6A (Q5JH82), top6B (Q5JH81)
- Thermococcus onnurineus (strain NA1): top6B (B6YVS9)
- Thermococcus sibiricus (strain DSM 12597 / MM 739): top6B (C6A3G4)
- Thermotoga maritima (strain ATCC 43589 / DSM 3109 / JCM 10099 / NBRC 100826 / MSB8): gyrA (O33926), gyrB (P77993)
- Thermus thermophilus (strain ATCC 27634 / DSM 579 / HB8): gyrA (Q5SIL4), gyrB (Q5SHZ4)
- Treponema denticola (strain ATCC 35405 / DSM 14222 / CIP 103919 / JCM 8153 / KCTC 15104): gyrB (O87545)
- Treponema pallidum (strain DSM 117211 / Nichols): gyrA (O83051), gyrB (O08399)
- Trypanosoma brucei brucei: TOP2 (P12531)
- Trypanosoma cruzi: TOP2 (P30190)
- Ureaplasma parvum serovar 3 (strain ATCC 700970): gyrA (Q9PR63)
- Vairimorpha ceranae (strain BRL01) (Microsporidian parasite) (Nosema ceranae): SPO11 (C4VB43)
- Vibrio cholerae serotype O1 (strain ATCC 39315 / El Tor Inaba N16961): gyrB (Q9KVX3)
- Vibrio parahaemolyticus serotype O3:K6 (strain RIMD 2210633): gyrB (O51859)
